Caption: Moco biosynthesis and the formation of cPMP. (A) Moco biosynthetic pathway. The symbols on GTP and cPMP indicate the origin of the carbon and nitrogen atoms in cPMP, as determined by isotope labeling studies. cPMP may also be in a hydrate form in solution. (B) Structure of the previously proposed MoaC substrate, pyranopterin triphosphate. (C) Current working hypothesis for the MoaC-catalyzed conversion of 3′,8-cH2GTP to cPMP. The proposed structural candidates for intermediate X are shown. (D) Uncleavable analogue of 3′,8-cH2GTP (3′,8-cH2GMP[CH2]PP).
Paper: Mechanistic Investigation of cPMP Synthase in Molybdenum Cofactor Biosynthesis Using an Uncleavable Substrate Analogue. Bradley M. Hover, et al. Biochemistry. ;54(49):7229-7236. PMC4847533, F1
Pathway figure: Moco biosynthesis and the formation of cPMP
